Curated chemical-gene interactions, Comparative Toxicogenomics Database
Organism: Rattus norvegicus

Effects on cell and tissue processes:
- [[Selenium deficiency co-treated with T-2 Toxin] affects carbohydrate metabolic process] which results in decreased abundance of the compound, in Heart (PMID 38796086)

Compound: mannose-6-phosphate (MeSH C027693)
